Organism: Eremothecium gossypii (strain ATCC 10895 / CBS 109.51 / FGSC 9923 / NRRL Y-1056) (Yeast) (Ashbya gossypii)

Sub-pathway: FMN from riboflavin (ATP route)
Step 1 of 1: Riboflavin kinase, gene FMN1 (ABL109W), UniProt Q75DY2, EC 2.7.1.26
  riboflavin + ATP = FMN + ADP + H(+) [RHEA:14357]
  Cofactors: Zn(2+), Mg(2+)
  Function: Catalyzes the phosphorylation of riboflavin (vitamin B2) to form flavin mononucleotide (FMN) coenzyme.

Pathway: FMN biosynthesis (cofactor biosynthesis) in Eremothecium gossypii (strain ATCC 10895 / CBS 109.51 / FGSC 9923 / NRRL Y-1056) (Yeast) (Ashbya gossypii).
